KRT34: pathway-derived functional interactions
Reactome functional interaction network. Organism: Homo sapiens.

KRT34 is functionally linked, without direction, to [same complex, shared input] KRT1, KRT2, KRT3, KRT4, KRT5, KRT6A, KRT6B, KRT6C, KRT7, KRT71, KRT72, KRT73, KRT74, KRT75, KRT76, KRT77, KRT78, KRT79, KRT8, KRT80, KRT81, KRT82, KRT83, KRT84, KRT85, KRT86.